Hydrocarbons, Brominated
Mus musculus, Comparative Toxicogenomics Database, MeSH D006842

Hydrocarbons, Brominated results in decreased secretion of protein:
- Ins1 (PMID 26066519)
